Canto-Encalada2022-FBA of simultaneous degradation of ammonia and pollutants (BioModels BIOMD0000001061): Pentose phosphate pathway
Organism: Nitrosomonas europaea
5 reactions and 5 genes.
The model assigns no subsystems; reactions are grouped by the KEGG pathway of their KEGG reaction, so a group may be only a fragment of its pathway.

1. 6-phosphogluconolactonase, EC 3.1.1.31
   H2O + 6-phospho-D-glucono-1,5-lactone -> 6-Phospho-D-gluconate + H+  (cytosol)
   Genes: ALW85_RS00190

2. Phosphogluconate dehydrogenase, EC 1.1.1.351, 1.1.1.44
   6-Phospho-D-gluconate + NADP+ -> CO2 + NADPH + D-Ribulose 5-phosphate  (cytosol)
   Genes: ALW85_RS02100

3. Ribulose 5-phosphate 3-epimerase, EC 5.1.3.1
   D-Ribulose 5-phosphate <-> D-Xylulose 5-phosphate  (cytosol)
   Genes: ALW85_RS11215

4. Transketolase, EC 2.2.1.1
   D-Erythrose 4-phosphate + D-Xylulose 5-phosphate <-> D-Fructose 6-phosphate + Glyceraldehyde 3-phosphate  (cytosol)
   Genes: ALW85_RS01730

5. Transaldolase, EC 2.2.1.2
   Glyceraldehyde 3-phosphate + Sedoheptulose 7-phosphate <-> D-Erythrose 4-phosphate + D-Fructose 6-phosphate  (cytosol)
   Genes: ALW85_RS11150